MNXR147220: phospholipase C

Reaction: 2 H(+) + phosphocholine + 1,2-Diacyl-sn-glycerol = phosphatidylcholine(1+) + H2O
Mass and charge balanced.
EC numbers: 3.1.4.3 (phospholipase C)

The same reaction in each source database:
- SABIO-RK 1526: H2O + Phosphatidylcholine = Choline phosphate + 1,2-Diacyl-sn-glycerol
